p75 NTR receptor-mediated signalling

Organism: Homo sapiens
Source: Reactome R-HSA-193704; GO: neurotrophin TRK receptor signaling pathway (GO:0048011)

Part of: Death Receptor Signaling
Child pathways:
- p75NTR negatively regulates cell cycle via SC1
- Cell death signalling via NRAGE, NRIF and NADE
- Regulated proteolysis of p75NTR
- p75NTR regulates axonogenesis
- p75NTR signals via NF-kB
- NFG and proNGF binds to p75NTR
- Ceramide signalling

Besides signalling through the tyrosine kinase receptors TRK A, B, and C, the mature neurotrophins NGF, BDNF, and NT3/4 signal through their common receptor p75NTR. NGF binding to p75NTR activates a number of downstream signalling events controlling survival, death, proliferation, and axonogenesis, according to the cellular context. p75NTR is devoid of enzymatic activity, and signals by recruiting other proteins to its own intracellular domain. p75 interacting proteins include NRIF, TRAF2, 4, and 6, NRAGE, necdin, SC1, NADE, RhoA, Rac, ARMS, RIP2, FAP and PLAIDD. Here we annotate only the proteins for which a clear involvement in p75NTR signalling was demonstrated.
A peculiarity of p75NTR is the ability to bind the pro-neurotrophins proNGF and proBDNF. Proneurotrophins do not associate with TRK receptors, whereas they efficiently signal cell death by apoptosis through p75NTR. The biological action of neurotrophins is thus regulated by proteolytic cleavage, with proforms preferentially activating p75NTR, mediating apoptosis, and mature forms activating TRK receptors, to promote survival. Moreover, the two receptors are utilised to differentially modulate neuronal plasticity. For instance, proBDNF-p75NTR signalling facilitates LTD, long term depression, in the hippocampus (Woo NH, et al, 2005), while BDNF-TRKB signalling promotes LTP (long term potentiation). Many biological observations indicate a functional interaction between p75NTR and TRKA signaling pathways.
PMID: 12671646, 16025106, 16699811, 16939974

Genes (sub-pathways included) (97): AATF, ABR, ADAM17, AKAP13, APH1A, APH1B, ARHGDIA, ARHGEF1, ARHGEF10, ARHGEF10L, ARHGEF11, ARHGEF12, ARHGEF15, ARHGEF16, ARHGEF17, ARHGEF18, ARHGEF19, ARHGEF2, ARHGEF26, ARHGEF3, ARHGEF33, ARHGEF35, ARHGEF37, ARHGEF38, ARHGEF39, ARHGEF4, ARHGEF40, ARHGEF5, ARHGEF6, ARHGEF7, ARHGEF9, BAD, BCL2L11, BEX3, CASP2, CASP3, ECT2, FGD1, FGD2, FGD3, FGD4, GNA13, HDAC1, HDAC2, HDAC3, IKBKB, IRAK1, ITGB3BP, ITSN1, KALRN, LINGO1, MAG, MAGED1, MAPK8, MCF2, MCF2L, MYD88, NCSTN, NET1, NFKB1, NFKBIA, NGEF, NGF, NGFR, OBSCN, OMG, PLEKHG2, PLEKHG5, PRDM4, PREX1, PRKCI, PSEN1, PSEN2, PSENEN, RAC1, RASGRF2, RELA, RHOA, RIPK2, RPS27A, RTN4, SMPD2, SORCS3, SOS1, SOS2, SQSTM1, TIAM1, TIAM2, TRAF6, TRIO, UBA52, UBB, UBC, VAV1, VAV2, VAV3, YWHAE